# FIRRM (FIGNL1 interacting regulator of recombination and mitosis)

Organism: Homo sapiens
Source: PhosphoSitePlus regulatory sites

Modified sites with a known effect (1):
- S744 phosphorylation: ETKNKVVsFLEKTGF | function: molecular association, regulation | protein binding: PPP1CC (disrupted) | PMID 34260926

UniProt: Q9NSG2
